Type: synthetic organic

Targets:
1. mitogen-activated protein kinase 11 [MAPK11] (inhibitor, inhibition; pKi 7.4; human; PMID 21620699)
2. mitogen-activated protein kinase 14 [MAPK14] (inhibitor, inhibition; pKi 8.5; human)

Ligand: PH-797804